MNXR116171: pyrroline-2-carboxylate reductase

Reaction: L-proline (MNXM114) + NAD(P) (MNXM137) = NAD(P)H (MNXM162231) + 1-pyrroline-2-carboxylate (MNXM957)
Not balanced or not checked.
Compounds:
- L-proline (MNXM114; chebi:60039), C5H9NO2, charge 0, SMILES O=C([O-])[C@@H]1CCC[NH2+]1
- NAD(P) (MNXM137; metacycM:NAD-P-OR-NOP), C21H25N7O14P2*, charge -1, SMILES [*]O[C@@H]1[C@H](O)[C@@H](COP(=O)([O-])OP(=O)([O-])OC[C@H]2O[C@@H]([N+]3=CC=CC(C(N)=O)=C3)[C@H](O)[C@@H]2O)O[C@H]1N1C=NC2=C(N)N=CN=C21
- NAD(P)H (MNXM162231; metacycM:NADH-P-OR-NOP), C21H26N7O14P2*, charge -2, SMILES [*]O[C@@H]1[C@H](O)[C@@H](COP(=O)([O-])OP(=O)([O-])OC[C@H]2O[C@@H](N3C=CCC(C(N)=O)=C3)[C@H](O)[C@@H]2O)O[C@H]1N1C=NC2=C1N=CN=C2N
- 1-pyrroline-2-carboxylate (MNXM957; chebi:39785), C5H7NO2, charge 0, SMILES O=C([O-])C1=[NH+]CCC1
EC numbers: 1.5.1.1 (1-piperideine-2-carboxylate/1-pyrroline-2-carboxylate reductase [NAD(P)H]); 1.5.1.49 (1-pyrroline-2-carboxylate reductase [NAD(P)H])

The same reaction in each source database:
- MetaCyc PYRROLINE-2-CARBOXYLATE-REDUCTASE-RXN: L-proline + NAD(P)+ <= 1-pyrroline-2-carboxylate + NAD(P)H + 2 H+
- ModelSEED rxn20646 (pyrroline-2-carboxylate reductase; L-proline:NAD(P)+ 2-oxidoreductase; PYRROLINE-2-CARBOXYLATE-REDUCTASE-RXN.c; delta1-pyrroline-2-carboxylate reductase): L-Proline + NAD-P-OR-NOP = H+ + 1-pyrroline 2-carboxylate + NADH-P-OR-NOP
